MNXR137750: N-formyl-L-methionine transport via ABC system

Reaction: H(+) [side 1] + ADP [side 1] + N(alpha)-formyl-L-methionine [side 1] + phosphate [side 1] = ATP [side 1] + N(alpha)-formyl-L-methionine [side 2] + H2O [side 1]
Mass and charge balanced. Transport between compartments.
Compounds:
- H(+) (MNXM1; mnx:PROTON), H, charge 1, SMILES [H+]
- ADP (MNXM40333; chebi:456216), C10H12N5O10P2, charge -3, SMILES NC1=NC=NC2=C1N=CN2[C@@H]1O[C@H](COP(=O)([O-])OP(=O)([O-])[O-])[C@@H](O)[C@H]1O
- N(alpha)-formyl-L-methionine (MNXM734252; chebi:57809), C6H10NO3S, charge -1, SMILES CSCC[C@H](NC=O)C(=O)[O-]
- phosphate (MNXM9; chebi:43474), HO4P, charge -2, SMILES [H]OP(=O)([O-])[O-]
- ATP (MNXM3; chebi:30616), C10H12N5O13P3, charge -4, SMILES NC1=NC=NC2=C1N=CN2[C@@H]1O[C@H](COP(=O)([O-])OP(=O)([O-])OP(=O)([O-])[O-])[C@@H](O)[C@H]1O
- H2O (WATER; mnx:WATER), H2O, charge 0, SMILES [H]O[H]

The same reaction in each source database:
- ModelSEED rxn13832 (N-formyl-L-methionine transport via ABC system; FMETabc): H2O [inside] + ATP [inside] + N-Formyl-L-methionine [outside] = ADP [inside] + Phosphate [inside] + H+ [inside] + N-Formyl-L-methionine [inside]
